References for The Earthworm Coelomocyte MoS(2) Nanosheet Uptake (MoS(2)NSU) Family (TC 9.C.22)
============================================================

Sun, K., J.C. White, E. He, C.A.M. Van Gestel, P. Zhang, W.J.G.M. Peijnenburg, and H. Qiu. (2023). Earthworm Coelomocyte Internalization of MoS Nanosheets: Multiplexed Imaging, Molecular Profiling, and Computational Modeling. Environ Sci Technol 57: 21637-21649.